Data on one enzyme class from the literature (BRENDA)
Reaction: all-trans-10'-apo-beta-carotenal + O2 = 13-apo-beta-carotenone + (2E,4E,6E)-4-methylocta-2,4,6-trienedial

Reaction and mechanism:
- all-trans-10'-apo-beta-carotenal + O2 = 13-apo-beta-carotenone + (2E,4E,6E)-4-methylocta-2,4,6-trienedial (acid-base catalysis in the CCD8 catalytic cycle and existence of an essential cysteine residue in the CCD8 active site, two-step kinetic mechanism); Arabidopsis thaliana [Harrison 2015]

Natural substrates and products:
- all-trans-10'-apo-beta-carotenal + O2 -> 13-apo-beta-carotenone + (2E,4E,6E)-4-methylocta-2,4,6-trienedial; Crocus sativus, Arabidopsis thaliana [Rubio-Moraga 2014, Harrison 2015, Priya 2017]

Substrates and products:
- CCD8-dependent conversion of beta-apo-10beta-carotenal to unstable carlactone, reaction of EC 1.13.11.69; Arabidopsis thaliana [Harrison 2015]
- enzyme additionally catalyzes the conversion of 9-cis-10'-apo-beta-carotenal to carlactone and (2E,4E,6E)-7-hydroxy-4-methylhepta-2,4,6-trienal, EC 1.13.11.69. The formation of carlactone is about 10fold faster than the formation of 13-apo-beta-carotenone; Pisum sativum, Arabidopsis thaliana [Alder 2012]
- no substrate: 10'-apo-beta-carotenone, 12'-apo-beta-carotenal, 8'-apo-beta-carotenal, rosafluene dialdehyde, 10'-apo-lycopenal, (3R)-3-hydroxy-10'-apo-beta-carotenal, lycopene, beta-carotene, zeaxanthin, lutein and neoxanthin; Oryza sativa [Alder 2008]
- all-trans-10'-apo-beta-carotenal + O2 -> 13-apo-beta-carotenone + (2E,4E,6E)-4-methylocta-2,4,6-trienedial; Pisum sativum, Arabidopsis thaliana [Alder 2012]
- all-trans-10'-apo-beta-carotenal + O2 -> 13-apo-beta-carotenone + ?; Pisum sativum, Arabidopsis thaliana, Oryza sativa [Alder 2008]
- all-trans-10'-apo-beta-carotenol + O2 -> 13-apo-beta-carotenone + ?; Pisum sativum, Arabidopsis thaliana, Oryza sativa [Alder 2008]

Inhibitors (-):
- AtCCD8 is inhibited in a time-dependent fashion by hydroxamic acids N-[(4-fluorophenyl)methyl]-N-hydroxy-2-(4-hydroxyphenyl)acetamide, N-[(4-fluorophenyl)methyl]-N-hydroxy-2-(4-methoxyphenyl)acetamide, N-benzyl-2-(3,4-dimethoxyphenyl)-N-hydroxyacetamide and 2-(3,4-dimethoxyphenyl)-N-[(4-fluorophenyl)methyl]-N-hydroxyacetamide with over 95% inhibition at 0.10 mM, hydroxamic acids acids N-[(4-fluorophenyl)methyl]-N-hydroxy-2-(4-hydroxyphenyl)acetamide, N-[(4-fluorophenyl)methyl]-N-hydroxy-2-(4-methoxyphenyl)acetamide, N-benzyl-2-(3,4-dimethoxyphenyl)-N-hydroxyacetamide and 2-(3,4-dimethoxyphenyl)-N-[(4-fluorophenyl)methyl]-N-hydroxyacetamide cause a shoot branching phenotype in Arabidopsis thaliana. Selective inhibition of CCD8 is observed using hydroxamic acids N-hydroxy-3-(4-methoxyphenyl)propanamide and N-[(4-fluorophenyl)methyl]-N-hydroxy-3-(4-methoxyphenyl)propanamide. No inhibition by N1-[(4-fluorophenyl)methyl]-N1-hydroxy-N4-[(4-methoxyphenyl)methyl]butanediamide; Arabidopsis thaliana [Harrison 2015]
- no evidence for feedback regulation; Arabidopsis thaliana [Bainbridge 2005]
- (2E)-3-(3,4-dimethoxyphenyl)-N-hydroxyprop-2-enamide (over 95% inhibition at 0.1 mM); Arabidopsis thaliana [Harrison 2015]
- (2E)-N-benzyl-N-hydroxy-3,7-dimethylocta-2,6-dienamide (52% inhibition at 0.1 mM); Arabidopsis thaliana [Harrison 2015]
- (2E)-N-hydroxy-3-(4-methoxyphenyl)prop-2-enamide (over 95% inhibition at 0.1 mM); Arabidopsis thaliana [Harrison 2015]
- (2E,4E)-N-benzyl-N-hydroxy-5,9-dimethyldeca-2,4,8-trienamide (47% inhibition at 0.1 mM); Arabidopsis thaliana [Harrison 2015]
- (2E,4E)-N-hydroxy-3-methyl-5-(2,6,6-trimethylcyclohex-1-en-1-yl)penta-2,4-dienamide (over 95% inhibition at 0.1 mM); Arabidopsis thaliana [Harrison 2015]
- 2-(2H-1,3-benzodioxol-5-yl)-N-[(4-fluorophenyl)methyl]-N-hydroxyacetamide (over 95% inhibition at 0.1 mM); Arabidopsis thaliana [Harrison 2015]
- 2-(3,4-dimethoxyphenyl)-N-[(4-fluorophenyl)methyl]-N-hydroxyacetamide (over 95% inhibition at 0.1 mM); Arabidopsis thaliana [Harrison 2015]
- 3-(3,4-dimethoxyphenyl)-N-hydroxy-N-octylpropanamide (over 95% inhibition at 0.1 mM); Arabidopsis thaliana [Harrison 2015]
- 3-(3,4-dimethoxyphenyl)-N-hydroxypropanamide (78% inhibition at 0.1 mM); Arabidopsis thaliana [Harrison 2015]
- 3-amino-N-benzyl-N-hydroxybenzamide (over 95% inhibition at 0.1 mM); Arabidopsis thaliana [Harrison 2015]
- abamine (over 95% inhibition at 0.1 mM); Arabidopsis thaliana [Harrison 2015]
- N-[(2E)-3,7-dimethylocta-2,6-dien-1-yl]-N-hydroxy-2-(4-methoxyphenyl)acetamide (70% inhibition at 0.1 mM); Arabidopsis thaliana [Harrison 2015]
- N-[(4-fluorophenyl)methyl]-N-hydroxy-2-(4-hydroxyphenyl)acetamide (over 95% inhibition at 0.1 mM); Arabidopsis thaliana [Harrison 2015]
- N-[(4-fluorophenyl)methyl]-N-hydroxy-2-(4-methoxyphenyl)acetamide (over 95% inhibition at 0.1 mM); Arabidopsis thaliana [Harrison 2015]
- N-[(4-fluorophenyl)methyl]-N-hydroxy-3,4-dimethoxybenzamide (over 95% inhibition at 0.1 mM); Arabidopsis thaliana [Harrison 2015]
- N-[(4-fluorophenyl)methyl]-N-hydroxy-3-(4-methoxyphenyl)propanamide (over 95% inhibition at 0.1 mM); Arabidopsis thaliana [Harrison 2015]
- N-[(4-fluorophenyl)methyl]-N-hydroxy-4-methoxybenzamide (over 95% inhibition at 0.1 mM); Arabidopsis thaliana [Harrison 2015]
- N-benzyl-2-(3,4-dimethoxyphenyl)-N-hydroxyacetamide (over 95% inhibition at 0.1 mM); Arabidopsis thaliana [Harrison 2015]
- N-benzyl-3-chloro-N-hydroxybenzamide (over 95% inhibition at 0.1 mM); Arabidopsis thaliana [Harrison 2015]
- N-benzyl-N-hydroxy-2-(4-hydroxyphenyl)acetamide (over 95% inhibition at 0.1 mM); Arabidopsis thaliana [Harrison 2015]
- N-benzyl-N-hydroxy-3,4-dimethoxybenzamide (over 95% inhibition at 0.1 mM); Arabidopsis thaliana [Harrison 2015]
- N-benzyl-N-hydroxy-3-(4-methoxyphenyl)propanamide (over 95% inhibition at 0.1 mM); Arabidopsis thaliana [Harrison 2015]
- N-benzyl-N-hydroxy-4-methoxybenzamide (over 95% inhibition at 0.1 mM); Arabidopsis thaliana [Harrison 2015]
- N-hydroxy-3-(4-methoxyphenyl)-N-octylpropanamide (over 95% inhibition at 0.1 mM); Arabidopsis thaliana [Harrison 2015]
- N-hydroxy-3-(4-methoxyphenyl)propanamide (over 95% inhibition at 0.1 mM); Arabidopsis thaliana [Harrison 2015]
- N1-[(4-fluorophenyl)methyl]-N1-hydroxy-N4-[(4-methoxyphenyl)methyl]butanediamide; Arabidopsis thaliana [Harrison 2015]
- sodium 3-[hydroxy[(4-methoxyphenyl)acetyl]amino]propanoate (47% inhibition at 0.1 mM); Arabidopsis thaliana [Harrison 2015]
- sodium 3-[hydroxy[(naphthalen-2-yl)acetyl]amino]propanoate (92% inhibition at 0.1 mM); Arabidopsis thaliana [Harrison 2015]

KM:
- two-step kinetic mechanism, pre-steady-state kinetic analysis; Arabidopsis thaliana [Harrison 2015]

Function:
- in silico analysis, structure homology modeling, molecular modeling, dynamic simulation and structure comparisons of Arabidopsis thaliana carotenoid cleavage dioxygenases, overview; Arabidopsis thaliana [Priya 2017]
- evolution (occurrence of duplication in CCD4 genes that evolved into two new genes CCD7, EC 1.13.11.68, and CCD8. The site-specific profile and coefficient of type-I functional divergences reveals critical amino acid residues, leading to subgroup-specific functional evolution after their phylogenetic diversification); Arabidopsis thaliana [Priya 2017]
- malfunction (gene silencing of CCD8 in Phelipanche aegyptiaca by tobacco rattle virus system retards the parasite development on the host. Transient knockdown of PaCCD8 inhibits tubercle development and the infestation process in host plants. The number of parasite tubercles attached to the roots of host plants treated with TRV:PaCCD7, TRV:PaCCD8, or a mixture of TRV:PaCCD7 and TRV:PaCCD8 is significantly reduced by 95% as compared to control plants); Phelipanche aegyptiaca [Aly 2014]
- malfunction (the biochemical basis of the shoot branching phenotype is due to inhibition of enzyme CCD8); Arabidopsis thaliana [Harrison 2015]
- malfunction (using a PpCCD8 knockout mutant, it is shown that PpCCD8 is involved in strigolactone biosynthesis and regulates the branching of filament and colony extension. In wild-type Physcomitrella patens, secreted strigolactones are directly involved in the regulation of colony extension in response to internal cues or population density); Physcomitrium patens [Proust 2011]
- metabolism (biosynthesis of strigolactones requires the action of two CCD enzymes, CCD7 (EC 1.13.11.68) and CCD8, which act sequentially on 9-cis-beta-carotene, strigolactone biosynthesis pathway from all-trans-beta-carotene to ent-2'-epi-5-deoxystrigol, overview); Arabidopsis thaliana [Harrison 2015]
- physiological function (biosynthesis of strigolactones requires the action of two CCD enzymes, CCD7 (EC 1.13.11.68) and CCD8, which act sequentially on 9-cis-beta-carotene); Arabidopsis thaliana [Harrison 2015]
- physiological function (coexpression of the enzyme, CCD8, and carotenoid-9',10'-cleaving dioxygenase CCD7, EC 1.13.11.71, in Escherichia coli results in production of 13-apo-beta-carotenone. The sequential cleavages of beta-carotene by CCD7 and CCD8 are likely the initial steps in the synthesis of a carotenoid-derived signaling molecule that is necessary for the regulation lateral branching); Arabidopsis thaliana [Schwartz 2004]
- physiological function (enzyme is involved in regulation of low phosphate stress responses. Mutants show lower anthocyanin content and longer primary root length. Mutant plants also display altered root architecture such as increased root-to-shoot ratio, lower lateral root number and root hair density compared with wild-type plants under low phosphate stress. Higher total phosphate contents are detected in shoots and roots of mutant plants than those of wild-type plants when subjected to low phosphate stress, which is associated, at least in part, with increase in expression of WRKY75 as well as AtPT1 and AtPT2 genes encoding high-affinity phosphate transporters); Arabidopsis thaliana [Jiang 2011]
- physiological function (gene disruption mutant reveals a modest increase in branching that contrasts with prominent pleiotropic changes that include marked reduction in stem diameter, reduced elongation of internodes, independent of carbon supply, and a pronounced delay in development of the centrally important, nodal system of adventitious roots); Zea mays [Guan 2012]
- physiological function (important role of the strigolactone associated gene PaCCD8 in the parasite life cycle, and roles of CCD7 and CCD8 enzymes in the biosynthesis of strigolactones); Phelipanche aegyptiaca [Aly 2014]
- physiological function (mutations in the MAX4 gene of Arabidopsis result in increased and auxin-resistant bud growth. Increased branching in max4 shoots is restored to wild type by grafting to wild-type rootstocks, suggesting that MAX4 is required to produce a mobile branch-inhibiting signal, acting downstream of auxin); Arabidopsis thaliana [Sorefan 2003]
- physiological function (reduction of enzyme expression by RNAi correlates with an increase in branch development and delayed senescence); Actinidia chinensis [Ledger 2010]
- physiological function (two carotenoid cleavage dioxygenases, CCD7 and CCD8, are involved in strigolactones biosynthesis. Involvement of the branching enzymes CCD7 and CCD8 in the control of bud sprouting and apical dominance. CsCCD7 and CsCCD8 expression show some overlapping, although they are not identical); Crocus sativus [Rubio-Moraga 2014]
- physiological function loss-of-function mutants exhibit a significant decrease in petiole length and are highly branched. The axillary buds, which are typically delayed in growth in wild-type plants, grow out to produce leaves and inflorescences. The mutant plant have smaller rosette diameters due to a decrease in the lengths of petioles and leaf blades compared with wild-type plants. The phenotypes contribute to the bushy appearance of the mutants. The double mutant, additionally lacking carotenoid-9',10'-cleaving dioxygenase activity, EC 1.13.11.71, is phenotypically indistinguishable from either single mutant, indicating an interaction consistent with both genes functioning in the same pathway. Both classes of plants show a slight increase in inflorescence number compared with wild type; Arabidopsis thaliana [Auldridge 2006]

Expression:
- no evidence is found for auxin-induced upregulation of enzyme expression in nodal tissue; Arabidopsis thaliana [Bainbridge 2005]
- down-regulated (decapitation dramatically reduces the high CsCCD8 expression levels in quiescent axillary buds); Crocus sativus [Rubio-Moraga 2014]
- down-regulated (gene is repressed by low phosphate stress); Arabidopsis thaliana [Jiang 2011]
- up-regulated (enzyme is upregulated in the root eleongation zone following 24 h auxin treatment, and hypocotyl, and this is not required for the inhibition of shoot branching); Arabidopsis thaliana [Bainbridge 2005]
- up-regulated (expression is induced by auxin); Arabidopsis thaliana [Sorefan 2003]

Source tissue:
- CsCCD8 is highly expressed in quiescent axillary buds and decapitation dramatically reduced its expression levels. CsCCD8 expression is higher in the newly developed vascular tissue of axillary buds compared to the vascular tissue of the apical bud. Expression levels in the apical bud are much reduced in comparison with the expression levels in the quiescent axillary buds, suggesting that the levels of CsCCD8 are reduced during the sprouting process. Tissue expression analysis, overview; Crocus sativus [Rubio-Moraga 2014]
- developmental expression of CCD8 in different tissues of the parasite, overview; Phelipanche aegyptiaca [Aly 2014]
- expression of gene is widely distributed, but at low level; Arabidopsis thaliana [Sorefan 2003]
- apical meristem; Crocus sativus [Rubio-Moraga 2014]
- bud (axillary and apical bud); Crocus sativus [Rubio-Moraga 2014]
- flower (high expression level of CCD8); Phelipanche aegyptiaca [Aly 2014]
- internode; Crocus sativus [Rubio-Moraga 2014]
- root (enzyme expression in the root is sufficient for wild-type shoot branching levels. Strong expression in root tips); Arabidopsis thaliana [Sorefan 2003]
- root (predominant expression); Actinidia chinensis [Ledger 2010]
- seed (low expression level of CCD8); Phelipanche aegyptiaca [Aly 2014]
- shoot; Arabidopsis thaliana, Crocus sativus [Sorefan 2003, Rubio-Moraga 2014]
- shoot (subterranean shoot named spider, high expression level of CCD8); Phelipanche aegyptiaca [Aly 2014]
- stem (moderate expression level of CCD8); Phelipanche aegyptiaca [Aly 2014]
- tubercle (highest expression level of CCD8); Phelipanche aegyptiaca [Aly 2014]

Variants:
- coexpression of the enzyme, CCD8, and carotenoid-9',10'-cleaving dioxygenase CCD7, EC 1.13.11.71, in Escherichia coli results in production of 13-apo-beta-carotenone. The sequential cleavages of beta-carotene by CCD7 and CCD8 are likely the initial steps in the synthesis of a carotenoid-derived signaling molecule that is necessary for the regulation lateral branching; Arabidopsis thaliana [Schwartz 2004]
- enzyme is able to complement a CCD8 mutation in Arabidopsis thaliana; Actinidia chinensis [Ledger 2010]
- enzyme is able to complement a max4 mutation in Arabidopsis thaliana; Zea mays [Guan 2012]
- gene silencing of CCD8 in Phelipanche aegyptiaca by tobacco rattle virus system, parasitic PaCCD8 gene is silenced in Phelipanche aegyptiaca using a trans-silencing approach in Nicotiana benthamiana. Transient knockdown of PaCCD8 inhibits tubercle development and the infestation process in host plants; Phelipanche aegyptiaca [Aly 2014]

Temperature optimum:
- 25 °C (assay at); Arabidopsis thaliana [Harrison 2015]

Cloning:
- expression in Escherichia coli; Pisum sativum, Arabidopsis thaliana, Oryza sativa [Alder 2008]
- gene ccd8, quantitative real-time and RT-PCR enzyme expression analysis; Phelipanche aegyptiaca [Aly 2014]
- gene ccd8, recombinant expression of N-terminally His6-tagged AtCCD8 lacking the first 168 bp, corresponding to a chloroplast transit peptide, in Escherichia coli strain BL21; Arabidopsis thaliana [Harrison 2015]
- gene ccd8, sequence comparisons; Crocus sativus, Arabidopsis thaliana [Rubio-Moraga 2014, Priya 2017]

Purification:
- recombinant His6-tagged AtCCD8 lacking the first 168 bp from Escherichia coli strain BL21 by nickel affinity chromatography; Arabidopsis thaliana [Harrison 2015]

Enzyme: EC 1.13.11.70: all-trans-10'-apo-beta-carotenal 13,14-cleaving dioxygenase.
Class: Oxidoreductases > Acting on single donors with incorporation of molecular oxygen (oxygenases) > With incorporation of two atoms of oxygen
Synonyms: carotenoid cleavage dioxygenase, CCD8, MAX4, MORE AXILLARY BRANCHING 4, NCED8, Rms1
MetaCyc pathways: carotenoid cleavage
Protein:
- Arabidopsis thaliana, Oryza sativa, Pisum sativum, Physcomitrium patens, Phelipanche aegyptiaca [Alder 2008, Schwartz 2004, Alder 2012, Proust 2011, Aly 2014]
- A0A075IBX5, A0A075IGQ2 (CCD8a and CCD8b); Crocus sativus [Rubio-Moraga 2014]
- CCD8 (C4PJN4); Zea mays [Guan 2012]
- CCD8 (E3T3A2); Actinidia chinensis [Ledger 2010]
- CCD8 (Q8VY26); Arabidopsis thaliana [Jiang 2011, Sorefan 2003, Bainbridge 2005, Auldridge 2006, Alder 2012, Harrison 2015, Priya 2017]
Names used:
- carotenoid cleavage dioxygenase; Zea mays, Arabidopsis thaliana [Guan 2012, Harrison 2015, Priya 2017]
- CCD8; Oryza sativa, Arabidopsis thaliana, Zea mays, Physcomitrium patens, Crocus sativus, Phelipanche aegyptiaca [Alder 2008, Schwartz 2004, Guan 2012, Proust 2011, Rubio-Moraga 2014, Harrison 2015, Priya 2017, Aly 2014]
- MAX4; Arabidopsis thaliana [Alder 2008, Sorefan 2003, Schwartz 2004]
- MORE AXILLARY BRANCHING 4; Arabidopsis thaliana [Bainbridge 2005]
- Rms1; Pisum sativum [Alder 2008]

References:
[Jiang 2011] Jiang, L.; Jian, H.; Qian, J.; Sun, Z.; Wei, Z.; Chen, X.; Cao, S. MAX4 gene is involved in the regulation of low inorganic phosphate stress responses in Arabidopsis thaliana (2011), Acta Physiol. Plant., 33, 867-875.
[Alder 2008] Alder, A.; Holdermann, I.; Beyer, P.; Al-Babili, S. Carotenoid oxygenases involved in plant branching catalyse a highly specific conserved apocarotenoid cleavage reaction (2008), Biochem. J., 416, 289-296.
[Sorefan 2003] Sorefan, K.; Booker, J.; Haurogne, K.; Goussot, M.; Bainbridge, K.; Foo, E.; Chatfield, S.; Ward, S.; Beveridge, C.; Rameau, C.; Leyser, O. MAX4 and RMS1 are orthologous dioxygenase-like genes that regulate shoot branching in Arabidopsis and pea (2003), Genes Dev., 17, 1469-1474.
[Schwartz 2004] Schwartz, S.H.; Qin, X.; Loewen, M.C. The biochemical characterization of two carotenoid cleavage enzymes from Arabidopsis indicates that a carotenoid-derived compound inhibits lateral branching (2004), J. Biol. Chem., 279, 46940-46945.
[Ledger 2010] Ledger, S.E.; Janssen, B.J.; Karunairetnam, S.; Wang, T.; Snowden, K.C. Modified CAROTENOID CLEAVAGE DIOXYGENASE8 expression correlates with altered branching in kiwifruit (Actinidia chinensis) (2010), New Phytol., 188, 803-813.
[Bainbridge 2005] Bainbridge, K.; Sorefan, K.; Ward, S.; Leyser, O. Hormonally controlled expression of the Arabidopsis MAX4 shoot branching regulatory gene (2005), Plant J., 44, 569-580.
[Auldridge 2006] Auldridge, M.E.; Block, A.; Vogel, J.T.; Dabney-Smith, C.; Mila, I.; Bouzayen, M.; Magallanes-Lundback, M.; DellaPenna, D.; McCarty, D.R.; Klee, H.J. Characterization of three members of the Arabidopsis carotenoid cleavage dioxygenase family demonstrates the divergent roles of this multifunctional enzyme family (2006), Plant J., 45, 982-993.
[Guan 2012] Guan, J.C.; Koch, K.E.; Suzuki, M.; Wu, S.; Latshaw, S.; Petruff, T.; Goulet, C.; Klee, H.J.; McCarty, D.R. Diverse roles of strigolactone signaling in maize architecture and the uncoupling of a branching-specific subnetwork (2012), Plant Physiol., 160, 1303-1317.
[Alder 2012] Alder, A.; Jamil, M.; Marzorati, M.; Bruno, M.; Vermathen, M.; Bigler, P.; Ghisla, S.; Bouwmeester, H.; Beyer, P.; Al-Babili, S. The path from beta-carotene to carlactone, a strigolactone-like plant hormone (2012), Science, 335, 1348-1351.
[Proust 2011] Proust, H.; Hoffmann, B.; Xie, X.; Yoneyama, K.; Schaefer, D.G.; Yoneyama, K.; Nogue, F.; Rameau, C. Strigolactones regulate protonema branching and act as a quorum sensing-like signal in the moss Physcomitrella patens (2011), Development, 138, 1531-1539.
[Rubio-Moraga 2014] Rubio-Moraga, A.; Ahrazem, O.; Perez-Clemente, R.M.; Gomez-Cadenas, A.; Yoneyama, K.; Lopez-Raez, J.A.; Molina, R.V.; Gomez-Gomez, L. Apical dominance in saffron and the involvement of the branching enzymes CCD7 and CCD8 in the control of bud sprouting (2014), BMC Plant Biol., 14, 171 .
[Harrison 2015] Harrison, P.J.; Newgas, S.A.; Descombes, F.; Shepherd, S.A.; Thompson, A.J.; Bugg, T.D. Biochemical characterization and selective inhibition of beta-carotene cis-trans isomerase D27 and carotenoid cleavage dioxygenase CCD8 on the strigolactone biosynthetic pathway (2015), FEBS J., 282, 3986-4000 .
[Priya 2017] Priya, R.; Sneha, P.; Rivera Madrid, R.; Doss, C.G.P.; Singh, P.; Siva, R. Molecular modeling and dynamic simulation of Arabidopsis thaliana carotenoid cleavage dioxygenase gene a comparison with Bixa orellana and Crocus sativus (2017), J. Cell. Biochem., 118, 2712-2721 .
[Aly 2014] Aly, R.; Dubey, N.; Yahyaa, M.; Abu-Nassar, J.; Ibdah, M. Gene silencing of CCD7 and CCD8 in Phelipanche aegyptiaca by tobacco rattle virus system retarded the parasite development on the host (2014), Plant Signal. Behav., 9, e29376 .